Organism: Chlamydia abortus (strain DSM 27085 / S26/3) (Chlamydophila abortus)

Sub-pathway: dUMP from dCTP (dUTP route)
Step 1 of 2: dCTP deaminase, gene dcd (CAB391), UniProt Q5L687, EC 3.5.4.13
  dCTP + H2O + H(+) = dUTP + NH4(+) [RHEA:22680]
  Evidence for the pathway: by sequence model
Step 2 of 2: Deoxyuridine 5'-triphosphate nucleotidohydrolase, gene dut (CAB338.1), UniProt Q5L6D8, EC 3.6.1.23
  dUTP + H2O = dUMP + diphosphate + H(+) [RHEA:10248]
  Cofactors: Mg(2+)
  Evidence for the pathway: by sequence model

Pathway: dUMP biosynthesis (pyrimidine metabolism) in Chlamydia abortus (strain DSM 27085 / S26/3) (Chlamydophila abortus).
